# CASP1+NLRP3+PYCARD
Organism: Homo sapiens
Identifier: complex of P29466_Q96P20_Q9ULZ3

Regulation collected from pathway and interaction resources:
- EIF2AK2 (Interferon-induced, double-stranded RNA-activated protein kinase) activates CASP1+NLRP3+PYCARD [SIGNOR; PMID 22801494]
- Signalling regulators without a cited paper, each activates CASP1+NLRP3+PYCARD: CASP4, CASP5 [KEGG-MEDICUS]

Intercellular roles and location: intracellular